T cell receptor signaling pathway ( CD4 T cell receptor signaling )

Organism: Homo sapiens
Source: INOH (Pathway Commons 12) MI0022052; GO: T cell receptor signaling pathway (GO:0050852)

PMID: 15343367

Contains the pathways:
- Phospholipase C gamma signaling ( CD4 T cell receptor signaling ) (followed by: )
- IKK-NF-kappaB cascade ( CD4 T cell receptor signaling ) (followed by: )
- CD28 signaling ( CD4 T cell receptor signaling )
- ERK cascade ( CD4 T cell receptor signaling )
- CD28 signaling ( CD4 T cell receptor signaling )
- IKK activation signaling (through PKC theta and CARMA1:BCL10:MALT1) ( CD4 T cell receptor signaling )
- JNK cascade ( CD4 T cell receptor signaling )
- Calcineurin activation signaling ( CD4 T cell receptor signaling )
- Raf activation signaling (through RasGRP) ( CD4 T cell receptor signaling )
- Raf activation signaling (through Grb2 and Sos) ( CD4 T cell receptor signaling )

Steps in order:

(1) Binding
Antigen:MHC II complex [extracellular region] + CD4 [plasma membrane (integral to plasma membrane)] + TCR-CD3complex [plasma membrane (integral to plasma membrane)] => TCR:CD3:CD4:Antigen:MHCII [plasma membrane]
Where:
  Antigen:MHC II complex = complex of MHC II, antigen (IMR_0000465)
  MHC II: any of HLA-DQA1, HLA-DQA2, HLA-DRA, HLA-DRB1, HLA-DQB2, HLA-DRB3, HLA-DQB1, HLA-DPA1, HLA-DRB4, HLA-DPB1
  CD4: any of CD4
  TCR-CD3complex = complex of CD3 {form 2}, TCR {form 1}
  CD3 {form 2} = complex of CD3 gamma-epsilon dimer, CD3 zeta-zeta dimer {form 1}, CD3 delta-epsilon dimer
  CD3 gamma-epsilon dimer = complex of CD3 epsilon, CD3 gamma
  CD3 epsilon: any of CD3E
  CD3 gamma: any of CD3G
  CD3 zeta-zeta dimer {form 1} = complex of CD3 zeta, CD3 zeta
  CD3 zeta: any of CD247
  CD3 delta-epsilon dimer = complex of CD3 delta, CD3 epsilon
  CD3 delta: any of CD3D
  TCR {form 1} = complex of TCR beta, TCR alpha
  TCR beta: any of TRBV7-9, TRBV12-3, TRBC1
  TCR alpha: any of TRAV8-4, TRAV19, TRAV29DV5, TRAC
  TCR:CD3:CD4:Antigen:MHCII = complex of TCR-CD3complex, Antigen:MHC II complex, CD4
PMID: 15343367
Leads to: step 2

(2) Phosphorylation reaction
CD3 zeta => CD3 zeta_pY {2 x phosphorylated}
Location: plasma membrane (integral to plasma membrane)
Catalysed by: Lck_PY(autophosphorylation site) {phosphorylated} [plasma membrane (extrinsic to internal side of plasma membrane)]
Where:
  CD3 zeta_pY: any of CD247
  Lck_PY(autophosphorylation site): any of LCK
PMID: 12040176, 15343367
Leads to: step 3

(3) Binding
zap-70 [plasma membrane (extrinsic to internal side of plasma membrane)] + CD3 {form 2} [plasma membrane (integral to plasma membrane)] => CD3:zap-70 [plasma membrane]
Where:
  zap-70: any of ZAP70
  CD3:zap-70 = complex of zap-70, CD3 {form 2}
PMID: 12040176, 15343367
Leads to: step 4

(4) Phosphorylation reaction
zap-70 => zap-70_pY {phosphorylated at 319}
Location: plasma membrane (extrinsic to internal side of plasma membrane)
Catalysed by: Lck_PY(autophosphorylation site) {phosphorylated}
Where:
  zap-70_pY: any of ZAP70
PMID: 15343367, 10781399
Leads to: step 8, step 5

(5) Phosphorylation reaction
Vav => Vav_pY {phosphorylated}
Location: plasma membrane (extrinsic to internal side of plasma membrane)
Regulated by: zap-70_pY {phosphorylated at 319}
Where:
  Vav: any of VAV1
  Vav_pY: any of VAV1
PMID: 10395678, 11094261
Leads to: step 6

(6) Gdp-gtp exchange
Rac:GDP => Rac:GTP
Location: plasma membrane
Regulated by: Vav_pY {phosphorylated} [plasma membrane (extrinsic to internal side of plasma membrane)]
Where:
  Rac:GDP = complex of GDP, Rac
  Rac: any of RAC2, RAC1, RAC3
  Rac:GTP = complex of GTP, Rac
PMID: 10395678
Leads to: step 7

(7) Activation
PKC theta => PKC theta_act
Location: plasma membrane (extrinsic to internal side of plasma membrane)
Regulated by: Rac [plasma membrane (intrinsic to internal side of plasmamembrane)]
Where:
  PKC theta: any of PRKCQ
  PKC theta_act: any of PRKCQ
PMID: 10714681, 11094261

(8) Phosphorylation reaction
LAT => LAT_pY {phosphorylated}
Location: plasma membrane (integral to plasma membrane)
Catalysed by: zap-70_pY {phosphorylated at 319} [plasma membrane (extrinsic to internal side of plasma membrane)]
Where:
  LAT: any of LAT
  LAT_pY: any of LAT
PMID: 15343367
Leads to: step 9, step 10

(9) Binding
Phospholipase C gamma1 [plasma membrane (extrinsic to internal side of plasma membrane)] + LAT_pY {phosphorylated} [plasma membrane (integral to plasma membrane)] => Phospholipase C gamma:PKC [plasma membrane]
Where:
  Phospholipase C gamma1: any of PLCG1, PLCG2
  Phospholipase C gamma:PKC = complex of Phospholipase C gamma1, LAT_pY {phosphorylated}
PMID: 15343367, 11752630, 12040176

(10) Binding
LAT_pY {phosphorylated} [plasma membrane (integral to plasma membrane)] + Grb2 [plasma membrane (extrinsic to internal side of plasma membrane)] => LAT:Grb2 [plasma membrane]
Where:
  Grb2: family of Homo sapiens GRB2; Caenorhabditis elegans sem-5; Drosophila melanogaster drk; Mus musculus Grb2; Xenopus laevis grb2.L
  LAT:Grb2 = complex of Grb2, LAT_pY {phosphorylated}
PMID: 15220003

(11) Binding
DAG [plasma membrane (intrinsic to internal side of plasmamembrane)] + PKC theta [plasma membrane (extrinsic to internal side of plasma membrane)] => PKC theta:DAG {form 1} [plasma membrane]
Where:
  DAG = diglyceride
  PKC theta:DAG {form 1} = complex of PKC theta, DAG
PMID: 15343367

(12) Binding
IL-2 gene [chromatin] + NFkB {form 2} [nucleus] => NFkB:responsive element (IL2) [nucleus]
Where:
  IL-2 gene = complex of coding region (IL-2) (IMR_0100839) (DNA), responsive element (IL-2) (DNA)
  responsive element (IL-2) (DNA): any of IGS_0000021, IGS_0000019, IGS_0000018
  NFkB {form 2} = complex of p50, RelA
  p50: any of NFKB1
  RelA: any of RELA
  NFkB:responsive element (IL2) = complex of IL-2 gene, NFkB {form 2}
PMID: 11973130

Members (sub-pathways included) (95): AKT1, AKT2, AKT3, ARAF, BCL10, BRAF, CARD11, CD247, CD28, CD3D, CD3E, CD3G, CD4, CD80, CD86, CHUK, FOS, FOSB, FOSL1, FOSL2, FYN, GRB2, HLA-DPA1, HLA-DPB1, HLA-DQA1, HLA-DQA2, HLA-DQB1, HLA-DQB2, HLA-DRA, HLA-DRB1, HLA-DRB3, HLA-DRB4, HRAS, IGS_0000018, IGS_0000019, IGS_0000021, IKBKB, IKBKG, IMR_0000457, IMR_0000465, IMR_0100839, ITK, ITPR1, ITPR3, JUN, KRAS, LAT, LCK, MALT1, MAP2K1, MAP2K2, MAP3K7, MAPK1, MAPK10, MAPK3, MAPK8, MAPK9, NFKB1, NFKBIA, NFKBIB, NFKBIE, NRAS, PDPK1, PIK3CA, PIK3CB, PIK3CD, PIK3R1, PIK3R2, PLCG1, PLCG2, PPP3CA, PPP3CB, PPP3CC, PPP3R1, PRKCQ, RAC1, RAC2, RAC3, RAF1, RASGRP1, RELA, SOS1, SOS2, TRAC, TRAF6, TRAV19, TRAV29DV5, TRAV8-4, TRBC1, TRBV12-3, TRBV7-9, UBE2N, UBE2V1, VAV1, ZAP70
Drosophila melanogaster genes: Akt, Dsor1, Pdk1, Raf, Ras85D, Sos, drk, rl
Mus musculus genes: Grb2
Caenorhabditis elegans genes: akt-1, let-60, lin-45, mek-2, mom-4, mpk-1, pdk-1, sem-5, sos-1
Xenopus laevis genes: grb2.L